Spag11a (MGI:MGI:1925378)
Organism: Mus musculus
Type: Gene Ontology causal activity model

Annotated activities:
- Spag11a acts causally upstream of or within antibacterial humoral response (occurs in sperm) [direct assay: PMID 22535201]
- Spag11a acts causally upstream of or within negative regulation of interleukin-1 alpha production [direct assay: PMID 22535201]
- Spag11a acts causally upstream of or within defense response to bacterium [sequence orthology: GO_REF:0000008]
- Spag11a has no recorded molecular function [no data found: GO_REF:0000015]
- Spag11a acts causally upstream of or within antibacterial humoral response [direct assay: PMID 22535201]
- Spag11a acts causally upstream of or within antifungal humoral response [direct assay: PMID 22535201]
- Spag11a acts causally upstream of or within negative regulation of interleukin-1 beta production [direct assay: PMID 22535201]
Other statements:
- Spag11a (located in acrosomal vesicle) [sequence orthology: GO_REF:0000008]
- Spag11a (located in cell surface (part of caput epididymis; part of sperm; part of corpus epididymis)) [direct assay: PMID 22535201]
- Spag11a (located in extracellular region) [direct assay: PMID 22535201]